Pramipexole
Macaca mulatta, Comparative Toxicogenomics Database, MeSH D000077487

Pramipexole results in decreased expression of protein:
- PRL (PMID 20705114)
